Deleted entry
EC 3.6.3.13
Class: Hydrolases > Acting on acid anhydrides > Acting on acid anhydrides to catalyse transmembrane movement of substances

Comment:
* Deleted entry: aminophospholipid-transporting ATPase. Identical to EC 3.6.3.1, phospholipid-translocating ATPase

History:
* EC 3.6.3.13 created 2000, deleted 2001
